Reaction: ATP + L-Glutamate + L-allo-Threonine <-> ADP + Phosphate + L-gamma-Glutamyl-L-allo-threonine (SABIO-RK)

Escherichia coli: glutamate---cysteine ligase (EC 6.3.2.2), gshA (P0A6W9), gshA (Q8X900), gshA (P0A6X0). Source: Escherichia coli gamma-Glutamylcysteine Synthetase (PMID 11675389).
  ATP + L-allo-Threonine + L-Glutamate => L-gamma-Glutamyl-L-allo-threonine + ADP + Phosphate; cofactor Mg2+; recombinant; pH 8.2, 37 °C; concentration(L-Glutamate) 0.025 M, concentration(ATP) 0.01 M, concentration(Mg2+) 0.025 M, Km(L-allo-Threonine) 0.0188 ± 0.0024 M, Vmax 121.7 ± 13.33 mol s^-1 g^-1
Escherichia coli: glutamate---cysteine ligase (EC 6.3.2.2), gshA (Q8X900), gshA (P0A6W9), gshA (P0A6X0). Source: Escherichia coli gamma-Glutamylcysteine Synthetase (PMID 11675389).
  L-Glutamate + ATP + L-allo-Threonine => L-gamma-Glutamyl-L-allo-threonine + ADP + Phosphate; cofactor Mn2+; recombinant; pH 8.2, 37 °C; concentration(ATP) 0.01 M, concentration(L-Glutamate) 0.025 M, concentration(Mn2+) 0.01 M, Vmax 26.67 ± 1.667 mol s^-1 g^-1, Km(L-allo-Threonine) 0.0044 ± 0.0005 M